# Golvatinib tartrate (USAN)
KEGG drug D10465

[Properties]
* Formula: C33H37F2N7O4. C4H6O6
* Exact mass: 783.3039
* Mol weight: 783.77

[Efficacy]
* Antineoplastic, Receptor tyrosine kinase inhibitor

[Targets]
* MET
* VEGFR2 (KDR)

[Pathways of the targets]
* MAPK signaling pathway (hsa04010)
* Ras signaling pathway (hsa04014)
* Rap1 signaling pathway (hsa04015)
* PI3K-Akt signaling pathway (hsa04151)
* VEGF signaling pathway (hsa04370)
* Pathways in cancer (hsa05200)

[Interactions]
* Drug interaction

[Class]
* Antineoplastic
* DG01918  Tyrosine kinase inhibitor
* DG01917  Receptor tyrosine kinase inhibitor

[Classification]
* Drug groups > Antineoplastic > DG01918  Tyrosine kinase inhibitor > DG01917  Receptor tyrosine kinase inhibitor > DG01367  Golvatinib
* Target-based classification of drugs > Protein kinases > Receptor tyrosine kinases (RTK) > VEGFR family > VEGFR2 (KDR)
* Target-based classification of drugs > Protein kinases > Receptor tyrosine kinases (RTK) > MET family > MET

[Comment]
* Chemical structure group: DG01367

[Cross-references]
* CAS: 1007601-96-8
* PubChem: 172232558
